Possible Homo sapiens genes, matched automatically to the figure's text: GALK1, GALT, ATF4, EIF2A

Caption: The Leloir pathway of galactose metabolism and proposed mechanism of myo-inositol (MI) and purple sweet potato color (PSPC) support in Classic Galactosemia. With the deficiency of GALT, galactose-1 phosphate and galactitol are present with a deficiency of UDP-galactose. This contributes to a dysregulated Integrated Stress Response (ISR), cellular stress, and DNA damage. PSPC has the potential to relieve cellular distress by bolstering the antioxidant defense, scavenging free radicals, reducing ER stress, and thus supporting the ISR; additional anti-inflammatory and antioxidant pathways are likely involved. Supplemental MI may ameliorate cellular distress by restoring levels of inositol and reducing ER stress. Supplementation of either may improve the sequelae of Classic Galactosemia. Solid arrows and inhibitor lines represent known metabolic processes; dashed red lines represent potentially inhibited metabolic processes; small solid red arrows indicate the increases or decreases of selected metabolites in the pathway. Finally, question marks with dashed lines indicate that the mechanism of the two selected supplement’s impacts on the ISR are unknown. This figure was created in BioRender.com.
Paper: Harnessing the Power of Purple Sweet Potato Color and Myo-Inositol to Treat Classic Galactosemia. Synneva Hagen-Lillevik, et al. Int J Mol Sci. 2022 Aug;23(15):8654. PMC9369367, F1
Pathway figure: Harnessing the Power of Purple Sweet Potato Color and Myo-Inositol to Treat Classic Galactosemia
